Organism: Homo sapiens
Source: HPMR, functional category of intercellular communication
Parent category: receptor

Members (7):
- LILRA1, LILRA3, LILRB1, LILRB2, LILRB3, LILRB4, LILRB5

Category: leukocyte ig like